Pathway: L-methionine biosynthesis via salvage pathway
Organism: Uncinocarpus reesii (strain UAMH 1704) (Gymnoascus siglerae)

Class: Amino-acid biosynthesis

Sub-pathway: L-methionine from S-methyl-5-thio-alpha-D-ribose 1-phosphate
Step 1 of 6: Methylthioribose-1-phosphate isomerase, gene MRI1, UniProt C4JWQ7, EC 5.3.1.23
  5-(methylsulfanyl)-alpha-D-ribose 1-phosphate = 5-(methylsulfanyl)-D-ribulose 1-phosphate [RHEA:19989]
  Location: Cytoplasm. Nucleus
  Function: Catalyzes the interconversion of methylthioribose-1-phosphate (MTR-1-P) into methylthioribulose-1-phosphate (MTRu-1-P).
  Evidence for the pathway: by sequence model
Step 2 of 6: Methylthioribulose-1-phosphate dehydratase, gene MDE1, UniProt C4JKS2, EC 4.2.1.109
  5-(methylsulfanyl)-D-ribulose 1-phosphate = 5-methylsulfanyl-2,3-dioxopentyl phosphate + H2O [RHEA:15549]
  Cofactors: Zn(2+)
  Location: Cytoplasm
  Evidence for the pathway: by sequence model
